A lipid-related gene of Mus musculus (LIPID MAPS Proteome Database).

Function: May act as a low affinity receptor for acetylcholine. {ECO:0000250}.
Similarity: Belongs to the annexin family. {ECO:0000305}.
Similarity: Contains 4 annexin repeats. {ECO:0000305}.
Subunit: Homodimer. {ECO:0000250}.
GO function: acetylcholine receptor activity (ISS); calcium-dependent phospholipid binding (IEA); calcium ion binding (IEA); phosphatidylserine binding (ISS); phospholipid binding (ISS)
GO process: single organismal cell-cell adhesion (ISS)
GO component: cell surface (ISS); cytosol (ISS); extracellular vesicular exosome (IEA)
Domains: Annexin; Annexin repeat, conserved site; Annexin, type XXXI; Annexin_repeat

Name of this entry: Anxa9, annexin A9 (Mus musculus).